Organism: Staphylococcus epidermidis (strain ATCC 12228 / FDA PCI 1200)

Member: Ribitol-5-phosphate cytidylyltransferase, gene tarI (SE_0319), UniProt Q8CQ77, EC 2.7.7.40
  D-ribitol 5-phosphate + CTP + H(+) = CDP-L-ribitol + diphosphate [RHEA:12456]
  Function: Catalyzes the transfer of the cytidylyl group of CTP to D-ribitol 5-phosphate.
  Evidence for the pathway: by sequence model

Pathway: poly(ribitol phosphate) teichoic acid biosynthesis (cell wall biogenesis) in Staphylococcus epidermidis (strain ATCC 12228 / FDA PCI 1200).
